MNXR131803: carboxylesterase

Reaction: 4-Methylumbelliferyl heptanoate (MNXM166423) + H2O (WATER) = 4-methylumbelliferone (MNXM3866) + heptanoate (MNXM7416)
Not balanced or not checked.
Compounds:
- 4-Methylumbelliferyl heptanoate (MNXM166423; sabiorkM:28466)
- H2O (WATER; mnx:WATER), H2O, charge 0, SMILES [H]O[H]
- 4-methylumbelliferone (MNXM3866; chebi:17224), C10H8O3, charge 0, SMILES CC1=CC(=O)OC2=C1C=CC(O)=C2
- heptanoate (MNXM7416; chebi:32362), C7H13O2, charge -1, SMILES CCCCCCC(=O)[O-]
EC numbers: 3.1.1.1 (carboxylesterase)

The same reaction in each source database:
- SABIO-RK 13163: H2O + 4-Methylumbelliferyl heptanoate = 4-Methylumbelliferone + Heptanoate
